Left side:
- glycyl-L-aspartate [Gly-Asp(1−)] (outside): CHEBI:191204; formula C6H9N2O5, charge -1; SMILES [NH3+]CC(=O)N[C@@H](CC(=O)[O-])C(=O)[O-]
- 2 x H(+) [hydron] (outside): CHEBI:15378; formula H, charge 1; SMILES [H+]
Right side:
- glycyl-L-aspartate [Gly-Asp(1−)] (inside): CHEBI:191204; formula C6H9N2O5, charge -1; SMILES [NH3+]CC(=O)N[C@@H](CC(=O)[O-])C(=O)[O-]
- 2 x H(+) [hydron] (inside): CHEBI:15378; formula H, charge 1; SMILES [H+]
Reaction SMILES (left to right): [NH3+]CC(=O)N[C@@H](CC(=O)[O-])C(=O)[O-].[H+].[H+]>>[NH3+]CC(=O)N[C@@H](CC(=O)[O-])C(=O)[O-].[H+].[H+]
Status: approved, transport across a membrane, chemically balanced.

Enzymes curated in Swiss-Prot (5 proteins, 5 organisms):
- Oryctolagus cuniculus (Rabbit): SLC15A1, Solute carrier family 15 member 1 (P36836; physiological direction left-to-right and right-to-left; experimental; PMID:12082113)
- Canis lupus familiaris (Dog) (Canis familiaris): SLC15A1, Solute carrier family 15 member 1 (Q8WMX5; physiological direction left-to-right and right-to-left; by similarity)
- Homo sapiens (Human): SLC15A1, Solute carrier family 15 member 1 (P46059; physiological direction left-to-right and right-to-left; by similarity)
- Mus musculus (Mouse): Slc15a1, Solute carrier family 15 member 1 (Q9JIP7; physiological direction left-to-right and right-to-left; by similarity)
- Rattus norvegicus (Rat): Slc15a1, Solute carrier family 15 member 1 (P51574; physiological direction left-to-right and right-to-left; by similarity)

Literature: PMID:12082113

These participants make up RHEA:71687: glycyl-L-aspartate(out) + 2 H(+)(out) = glycyl-L-aspartate(in) + 2 H(+)(in)
